pulegone
Rhipicephalus microplus, Comparative Toxicogenomics Database, MeSH C039648

Pulegone results in increased activity of protein:
- TYRR (PMID 27986436)
